# 3-oxoglutarate synthase
KEGG ortholog K28318
EC: 2.3.1.333

## Reactions catalysed
- 2 Malonyl-CoA + H2O <=> 3-Oxoglutarate + 2 CoA + CO2 (R13516)

## Pathways
- Tropane, piperidine and pyridine alkaloid biosynthesis (map00960)
- Biosynthesis of secondary metabolites (map01110)

## Functional classification
- Enzymes > 2. Transferases > 2.3  Acyltransferases > 2.3.1  Transferring groups other than aminoacyl groups > 2.3.1.333  3-oxoglutarate synthase

## References
- Bedewitz MA et al. Tropinone synthesis via an atypical polyketide synthase and P450-mediated cyclization. Nat Commun 9:5281 (2018) doi:10.1038/s41467-018-07671-3
